BGC638
Homo sapiens, Comparative Toxicogenomics Database, MeSH C504663

Interactions in context:
- BGC638 binds to and results in decreased activity of SLC19A1 protein (PMID 16357184)
